Chorismate biosynthesis in Symbiobacterium thermophilum (strain DSM 24528 / JCM 14929 / IAM 14863 / T)

Class: Metabolic intermediate biosynthesis

Sub-pathway: chorismate from D-erythrose 4-phosphate and phosphoenolpyruvate
Step 2 of 7: 3-dehydroquinate synthase, gene aroB (STH1948), UniProt Q67N10, EC 4.2.3.4
  7-phospho-2-dehydro-3-deoxy-D-arabino-heptonate = 3-dehydroquinate + phosphate [RHEA:21968]
  Cofactors: Co(2+), Zn(2+), NAD(+)
  Location: Cytoplasm
  Function: Catalyzes the conversion of 3-deoxy-D-arabino-heptulosonate 7-phosphate (DAHP) to dehydroquinate (DHQ).
  Evidence for the pathway: by sequence model
Step 4 of 7: Shikimate dehydrogenase (NADP(+)), gene aroE (STH1952), UniProt Q67N06, EC 1.1.1.25
  shikimate + NADP(+) = 3-dehydroshikimate + NADPH + H(+) [RHEA:17737]
  Evidence for the pathway: by sequence model
Step 5 of 7: Shikimate kinase, gene aroK (STH1949), UniProt Q67N09, EC 2.7.1.71
  shikimate + ATP = 3-phosphoshikimate + ADP + H(+) [RHEA:13121]
  Cofactors: Mg(2+)
  Location: Cytoplasm
  Function: Catalyzes the specific phosphorylation of the 3-hydroxyl group of shikimic acid using ATP as a cosubstrate.
  Evidence for the pathway: by sequence model
Step 7 of 7: Chorismate synthase, gene aroC (STH1950), UniProt Q67N08, EC 4.2.3.5
  5-O-(1-carboxyvinyl)-3-phosphoshikimate = chorismate + phosphate [RHEA:21020]
  Cofactors: FMNH2
  Function: Catalyzes the anti-1,4-elimination of the C-3 phosphate and the C-6 proR hydrogen from 5-enolpyruvylshikimate-3-phosphate (EPSP) to yield chorismate, which is the branch point compound that serves as the starting substrate for the three terminal pathways of aromatic amino acid biosynthesis. This reaction introduces a second double bond into the aromatic ring system.
  Evidence for the pathway: by sequence model
